PIP: innate immunity interactions
Curated in InnateDB. Organism: Homo sapiens.

PIP interacts with CD4 (physical association). solid phase assay, PMID 10820003